Organisms with evidence: Agrobacterium tumefaciens
Source: MetaCyc

Reactions in order:
1. H2O + an oxidized unknown electron carrier + D-nopaline => a reduced unknown electron carrier + 2-oxoglutarate + L-arginine (EC 1.5.-.-)
   enzyme: nopaline oxidase [Agrobacterium tumefaciens], encoded by noxA (Q59158) + noxB (Q59157)

Genes (2): noxA, noxB

The pathway described above is: nopaline degradation

Identifier: NOPALINEDEG-PWY
Pathway class: Nitrogen Containing Secondary Compound Degradation
Expected taxonomic range: Pseudomonadota
